DAPP1: pathway-derived functional interactions
Reactome functional interaction network. Organism: Homo sapiens.

DAPP1 acts on [activation] MAP3K1.
DAPP1 inhibits (-) [inhibition] NFATC1.
DAPP1 inhibits (-) and is acted on by [activation, inhibition] PPP3CA, PPP3CB, PPP3CC, VAV2.
DAPP1 is acted on by [activation] BLK, CD79A, CD79B, FGR, FYN, HCK, LCK, LYN, PIK3CA, PIK3R1, SRC, YES1.
DAPP1 is functionally linked, without direction, to [same complex, shared input] MAP4K1, PLCG2.
DAPP1 is functionally linked, without direction, to [same reaction] MAP3K7, RAC1.